Class: transporter

Ligands:
Approved drug: cefalotin (inhibitor, inhibition; pKi 6.7; human; PMID 11909604)

Target: Organic anion transporter 4
Family: Organic anion transporters (OATs)
Genes: human SLC22A11